# Pre-putrebactin
KEGG compound C22912
Also called: 4-{[4-({4-[(4-Aminobutyl)(hydroxy)amino]-4-oxobutanoyl}amino)butyl](hydroxy)amino}-4-oxobutanoate

## Properties
- Formula: C16H30N4O7
- Exact mass: 390.2114
- Mol weight: 390.43

## Reactions
- ATP + 2 N1-Hydroxy-N1-succinylputrescine <=> AMP + Diphosphate + Pre-putrebactin (R13315, EC 6.3.2.63)
- ATP + Pre-putrebactin <=> AMP + Diphosphate + Putrebactin (R13316, EC 6.3.2.63)

## Pathways
- Biosynthesis of various siderophores (map00975)
- Metabolic pathways (map01100)
- Biosynthesis of secondary metabolites (map01110)

## Modules
- Putrebactin biosynthesis, putrescine => putrebactin (M01055)

## Cross-references
- PubChem: 497620263
